Candidate Homo sapiens genes, from OCR of the figure and alias matching: HSPB8, NOD1, NOD2, RIPK2, TRAF2, MKKS, TRAF3, ATG16L1, ATG5, IRF7, ATG12, MAVS, IRF3
Candidate Mus musculus genes, from OCR of the figure and alias matching: Hspb8, Nod1, Nod2, Ripk2, Traf2, Acc, Mkks, Traf3, Atg16l1, Atg5, Irf7, Atg12, Mavs, Irf3

Caption: NOD1 and NOD2 signaling pathways. Sensing of iE-DAP and/or MDP occurs via the LRR domains by NOD1 and NOD2, respectively. Once activated, NOD receptors recruit the kinase RIP2 which can interact with LUBAC and the kinase complex TAK1:TAB. This complex of proteins can activate two different pathways: (1) activation of the IKK complex (NEMO: IKKα: IKKβ) which in turn activates NF-κB nuclear translocation; (2) activation of MAP kinases (eg, p38, ERK, and JNK) will activate the transcription factor AP1. Both NF-κB and MAPK pathways will induce gene expression of pro-inflammatory cytokines and mediators, including anti-microbial peptides (AMP). Alternatively, ER stress triggers the unfolded protein response (UPR) caused by accumulation of unfolded or misfolded proteins and bacterial infection. ER stress activates IRE1α (inositol-requiring enzyme 1α) which recruits TRAF2, NOD receptors, and RIPK2 to the ER membrane and initiates inflammatory response through NF-κB signaling; however, the exact mechanism of NF-κB signaling activation by ER stress is still unclear. A cytosolic UPR (cUPR) has been described that is required for NOD1 and NOD2 complex formation and activation of NF-κB. Upon PGN recognition, the heat-shock protein HSPBB8 is released from the complex with HRI and binds NOD1 or NOD2 allowing the folding and release of these receptors from endomembranes. This pathway is associated with NF-κB activation, although the mechanism is not totally known. At the bacterial entry site on the plasma membrane, NOD2 can recruit the autophagy protein ATG16L1, leading to elimination of intracellular pathogens. NOD1 and NOD2 signaling can also induce type I interferon expression. NOD2-RIPK2 activates TRAF3 which recruits TBK1 and induces the IFN-β transcription factor IRF7. In addition, NOD2 is also activated by sensing of virus-derived single-strand RNA (ssRNA). Binding of NOD2/TRAF3 to mitochondrial antiviral signaling (MAVS) induces activation of IRF3 which induces IFN-β gene expression
Paper: NOD1 and NOD2 in inflammatory and infectious diseases. Bruno C. Trindade, et al. Immunol Rev. ;297(1):139-161. PMC8928416, F4
Pathway figure: NOD1 and NOD2 in inflammatory and infectious diseases
